Curated chemical-gene interactions, Comparative Toxicogenomics Database
Organism: Gallus gallus

The compound results in increased expression of mRNA:
- ACP1, ACTA2, ARHGEF7, ARPC5, BTF3, CBR1, CD81, CFL2, CSF2RB, CSRP1, CSRP3, CYB5R3, DYNLT1, ERH, GAS7, GSTK1, GTF2A2, HMGCR, HOXB5, LAMA3, LIMK1, MED21, MGST1, MYH1, MYH11, MYH7, MYOZ2, NEFL, NF1, PCBP3, PKD2, PLA2G15, PPIH, PSMA2, RAB7A, RPL36, RPL9, RPS11, SNRPB2, SOX7, TUBB3, VCAM1, VCAN, YIPF5 (PMID 20308225)
- HDAC4, NRCAM, NRP1, STMN1 (PMID 21503876)
- FOS, NFKB1 (PMID 23458687)
- IL1B, SLC11A2 (PMID 38685251)
- HMOX1 (PMID 10933875)
- HSPA2 (PMID 19826909)
- MIR206 (PMID 22508046)

The compound results in decreased expression of mRNA:
- ACTN1, ADAMTS1, ANAPC2, AP2M1, AQP4, ARHGEF12, ASAP2, DIAPH1, DLL4, EIF4G2, FASLG, FOXA2, GAD2, GNA12, KAT6A, NPEPPS, PPARG, PRELP, SOCS5, TOB1, TSPAN4, VCL, XPO1 (PMID 20308225)
- CAT, GPX4, NFE2L2, SLC40A1, SOD1 (PMID 38685251)
- IFNG, IL2 (PMID 20339924)
- CYP1A1 (PMID 11042089)
- HMOX1 (PMID 11888201)
- MIR10B (PMID 21503876)
- SLC1A3 (PMID 21602192)

The compound results in decreased expression of protein:
- GPX4, NFE2L2, SLC40A1 (PMID 38685251)

The compound results in increased activity of protein:
- MAPK1, MAPK3 (PMID 9535875)
- NFE2L2 (PMID 21602192)

The compound results in increased expression of protein:
- NRP1 (PMID 21503876)
- SLC11A2 (PMID 38685251)

The compound results in increased expression of:
- HMOX1 (PMID 10600159)

The compound results in decreased secretion of protein:
- IL2 (PMID 20339924)

The compound affects the expression of mRNA:
- NOS2 (PMID 20339924)

The compound results in decreased activity of promoter:
- SLC1A3 (PMID 21602192)

The compound results in decreased activity of protein:
- SLC1A3 (PMID 21602192)

Interactions in context:
- Resveratrol inhibits the reaction [the compound results in decreased expression of CAT mRNA] (PMID 38685251)
- the compound inhibits the reaction [Methylcholanthrene results in increased expression of CYP1A1 mRNA] (PMID 11042089)
- the compound inhibits the reaction [Phenobarbital results in increased expression of and results in increased activity of CYP2C23A protein] (PMID 11042089)
- Cortodoxone inhibits the reaction [the compound results in increased expression of FOS mRNA] (PMID 23458687)
- Resveratrol inhibits the reaction [the compound results in decreased expression of GPX4 mRNA] (PMID 38685251)
- Resveratrol inhibits the reaction [the compound results in decreased expression of GPX4 protein] (PMID 38685251)
- Acetylcysteine inhibits the reaction [the compound results in increased expression of HMOX1 mRNA] (PMID 10933875, 10942197)
- MAPK1 protein affects the reaction [the compound results in increased expression of HMOX1 mRNA] (PMID 9535875)
- MAPK3 protein affects the reaction [the compound results in increased expression of HMOX1 mRNA] (PMID 9535875)
- Quercetin inhibits the reaction [the compound results in increased expression of HMOX1 mRNA] (PMID 10942197)
- Resveratrol inhibits the reaction [the compound results in increased expression of IL1B mRNA] (PMID 38685251)
- Resveratrol inhibits the reaction [the compound results in decreased expression of NFE2L2 mRNA] (PMID 38685251)
- Cortodoxone inhibits the reaction [the compound results in increased expression of NFKB1 mRNA] (PMID 23458687)
- Resveratrol inhibits the reaction [the compound results in increased expression of SLC11A2 mRNA] (PMID 38685251)
- Resveratrol inhibits the reaction [the compound results in increased expression of SLC11A2 protein] (PMID 38685251)
- Resveratrol inhibits the reaction [the compound results in decreased expression of SLC40A1 mRNA] (PMID 38685251)
- Resveratrol inhibits the reaction [the compound results in decreased expression of SLC40A1 protein] (PMID 38685251)
- Resveratrol inhibits the reaction [the compound results in decreased expression of SOD1 mRNA] (PMID 38685251)
- the compound inhibits the reaction [Estradiol results in increased expression of VTG2 mRNA] (PMID 17283378)

Effects on cell and tissue processes:
- Resveratrol inhibits the reaction [the compound results in decreased erythrocyte homeostasis], in Blood (PMID 38685251)
- the compound results in decreased erythrocyte homeostasis, in Blood (PMID 38685251)
- Resveratrol inhibits the reaction [the compound results in decreased iron ion homeostasis], in Brain (PMID 38685251)
- the compound results in decreased iron ion homeostasis, in Brain (PMID 38685251)
- Resveratrol inhibits the reaction [the compound results in decreased leukocyte homeostasis], in Blood (PMID 38685251)
- the compound results in decreased leukocyte homeostasis, in Blood (PMID 38685251)
- Resveratrol inhibits the reaction [[the compound results in decreased expression of NFE2L2 mRNA] which results in increased negative regulation of ferroptosis], in Brain (PMID 38685251)
- Resveratrol inhibits the reaction [the compound results in decreased negative regulation of glutathione biosynthetic process], in Brain (PMID 38685251)
- the compound results in decreased negative regulation of glutathione biosynthetic process, in Brain (PMID 38685251)
- Resveratrol inhibits the reaction [the compound results in increased positive regulation of ferroptosis], in Brain (PMID 38685251)
- the compound results in increased positive regulation of ferroptosis, in Brain (PMID 38685251)
- Resveratrol inhibits the reaction [the compound results in increased positive regulation of lipid catabolic process], in Brain (PMID 38685251)
- the compound results in increased positive regulation of lipid catabolic process, in Brain (PMID 38685251)
- Resveratrol inhibits the reaction [the compound results in increased positive regulation of neuroinflammatory response], in Brain (PMID 38685251)
- the compound results in increased positive regulation of neuroinflammatory response, in Brain (PMID 38685251)

Compound: sodium arsenite (MeSH C017947)
